Pathway: protein lipoylation via exogenous pathway
Organism: Yersinia pestis (strain Pestoides F)

Class: Protein modification

Sub-pathway: protein N(6)-(lipoyl)lysine from lipoate
Step 1 of 2: Lipoate-protein ligase A, gene lplA (YPDSF_0736), UniProt A4TIN0, EC 6.3.1.20
  L-lysyl-[lipoyl-carrier protein] + (R)-lipoate + ATP = N(6)-[(R)-lipoyl]-L-lysyl-[lipoyl-carrier protein] + AMP + diphosphate + H(+) [RHEA:49288]
  Location: Cytoplasm
  Function: Catalyzes both the ATP-dependent activation of exogenously supplied lipoate to lipoyl-AMP and the transfer of the activated lipoyl onto the lipoyl domains of lipoate-dependent enzymes.
  Evidence for the pathway: by sequence model
Step 2 of 2: Lipoate-protein ligase A, gene lplA (YPDSF_0736), UniProt A4TIN0, EC 6.3.1.20
  L-lysyl-[lipoyl-carrier protein] + (R)-lipoate + ATP = N(6)-[(R)-lipoyl]-L-lysyl-[lipoyl-carrier protein] + AMP + diphosphate + H(+) [RHEA:49288]
  Location: Cytoplasm
  Function: Catalyzes both the ATP-dependent activation of exogenously supplied lipoate to lipoyl-AMP and the transfer of the activated lipoyl onto the lipoyl domains of lipoate-dependent enzymes.
  Evidence for the pathway: by sequence model
